# beta-Zeacarotene + Oxygen + Reduced acceptor <=> gamma-Carotene + 2 H2O + Acceptor
KEGG reaction R04803

## Equation
beta-Zeacarotene + Oxygen + Reduced acceptor <=> gamma-Carotene + 2 H2O + Acceptor

## Compounds
* H2O (C00001, H2O)
* Oxygen (C00007, O2)
* Acceptor (C00028)
* Reduced acceptor (C00030)
* beta-Zeacarotene (C05434, C40H58)
* gamma-Carotene (C05435, C40H56)

## Substrate-product pairs
* beta-Zeacarotene / gamma-Carotene (RC01214)

## Comment
* carotene 7,8-desaturase
